EC 2.4.99.B5: acarviosyl transferase (BRENDA)

Protein in Actinoplanes sp.: studied in [Leemhuis 2004]; Q27GR5 [Hemker 2001]
Natural substrates and products in Actinoplanes sp.: acarbose + maltotriose -> acarviosyl-alpha-(1-4)-maltotriose + maltose (the enzyme is involved in the extracellular formation of the series of acarbose-homologous compounds) [Hemker 2001]
Substrates and products in Actinoplanes sp.: acarbose + maltotriose -> acarviosyl-alpha-(1->4)-maltotriose + maltose [Leemhuis 2004, Hemker 2001]; the enzyme is inactive on starch [Leemhuis 2004]; acarbose + cellobiose -> acarviosyl-(1->4)-alpha-cellobiose + maltose [Hemker 2001]; acarbose + laminaribiose -> acarviosyl-(1->4)-alpha-laminaribiose + maltose [Hemker 2001]; acarbose + maltoheptaose -> acarviosyl-(1->4)-alpha-maltoheptaose + maltose [Hemker 2001]; acarbose + maltohexaose -> acarviosyl-(1->4)-alpha-maltohexaose + maltose [Hemker 2001]; acarbose + maltopentaose -> acarviosyl-(1->4)-alpha-maltopentaose + maltose [Hemker 2001]; acarbose + maltose -> acarviosyl-alpha-(1->4)-maltose + maltose [Hemker 2001]; acarbose + maltotetraose -> acarviosyl-(1->4)-alpha-maltotetraose + maltose [Hemker 2001]; acarbose + nonyl alpha-D-glucopyranoside -> nonyl acarviosyl-(1->4)-alpha-D-glucopyranoside + maltose [Hemker 2001]; acarbose + xylobiose -> acarviosyl-(1->4)-alpha-xylobiose + maltose [Hemker 2001]; acarviosyl glucose + maltose -> acarviosyl-alpha-(1->4)-maltose + D-glucose [Hemker 2001]; acarviosyl-alpha-(1->4)-Glc-alpha-(1->4)-Glc-alpha-(1->4)-alpha-Glc + maltose -> acarviosyl-maltose + Glc-alpha-(1->4)-Glc-alpha-(1->4)-Glc [Hemker 2001]; a wide range of additional donor and acceptor substrates are determined for the enzyme. Acceptors reveal a structural requirement for glucose-analogous structures conserving only the overall stereochemistry, except for the anomeric C atom, and the hydroxyl groups at positions 2, 3, and 4 of D-glucose. The enzyme shows neither alpha-amylase nor cyclodextrin glucanotransferase activity [Hemker 2001]
Metals and ions in Actinoplanes sp.: Ca2+ (required) [Hemker 2001]
Inhibitors (-) in Actinoplanes sp.: EDTA [Hemker 2001]
KM in Actinoplanes sp.: 0.65 mM for acarbose (pH 6.3, 30°C) [Hemker 2001]; 0.96 mM for maltose (pH 6.3, 30°C) [Hemker 2001]
Specific activity in Actinoplanes sp.: 2 µmol/min/mg (pH 6.5, 30°C) [Leemhuis 2004]
Localisation in Actinoplanes sp.: extracellular [Hemker 2001]
Variants in Actinoplanes sp.: D229N (mutant enzyme without acarviosyl transferase activity and 4-alpha-glucanotransferase activity) [Leemhuis 2004]; D328N (mutant enzyme without acarviosyl transferase activity and 4-alpha-glucanotransferase activity) [Leemhuis 2004]; E257Q (mutant enzyme without acarviosyl transferase activity and 4-alpha-glucanotransferase activity) [Leemhuis 2004]; G140H (mutation changes acarviosyl transferase into an enzyme with 4-alpha-glucanotransferase activity. This mutation introduces cyclodextrin-forming activity into acarviosyl transferase, converting 2% of starch into cyclodextrins) [Leemhuis 2004]; G140H (mutation decreases acarviosyl transferase activity, 4-alpha-glucanotransferase activity is strongly enhanced) [Leemhuis 2004]; G140H/Q327H (mutation changes acarviosyl transferase into an enzyme with 4-alpha-glucanotransferase activity. This mutation introduces cyclodextrin-forming activity into acarviosyl transferase, converting 1.2% of starch into cyclodextrins) [Leemhuis 2004]; G140H/Q327H/T329M (mutation changes acarviosyl transferase into an enzyme with 4-alpha-glucanotransferase activity. This mutation introduces cyclodextrin-forming activity into acarviosyl transferase, converting 7.4% of starch into cyclodextrins) [Leemhuis 2004]; Q327H (mutation decreases acarviosyl transferase activity, 4-alpha-glucanotransferase activity is reduced) [Leemhuis 2004]; T329M (mutation decreases acarviosyl transferase activity, 4-alpha-glucanotransferase activity is strongly enhanced) [Leemhuis 2004]
Subunits in Actinoplanes sp.: x * 76000, SDS-PAGE [Hemker 2001]
Molecular weight in Actinoplanes sp.: 76000 Da (x * 76000, SDS-PAGE) [Hemker 2001]
pH optimum in Actinoplanes sp.: 6.5 (assay at) [Leemhuis 2004]; 6.2-6.9 [Hemker 2001]
Temperature optimum in Actinoplanes sp.: 30 °C (assay at) [Leemhuis 2004]; 30 °C [Hemker 2001]
pI in Actinoplanes sp.: 5 (isoelectric focusing, pH gradient from 3 to 10) [Hemker 2001]
Thermal stability in Actinoplanes sp.: 40 °C (thermostable up to 40°C) [Hemker 2001]
Cloning in Actinoplanes sp.: heterologous expression in Streptomyces lividans TK23 [Hemker 2001]
Names used in Actinoplanes sp.: ATASE [Leemhuis 2004]; AcbD [Hemker 2001]

Protein in Actinoplanes sp. 50/110: Q27GR5 [Hemker 2001]
Natural substrates and products in Actinoplanes sp. 50/110: acarbose + maltotriose -> acarviosyl-alpha-(1-4)-maltotriose + maltose (the enzyme is involved in the extracellular formation of the series of acarbose-homologous compounds) [Hemker 2001]
Substrates and products in Actinoplanes sp. 50/110: acarbose + cellobiose -> acarviosyl-(1->4)-alpha-cellobiose + maltose [Hemker 2001]; acarbose + laminaribiose -> acarviosyl-(1->4)-alpha-laminaribiose + maltose [Hemker 2001]; acarbose + maltoheptaose -> acarviosyl-(1->4)-alpha-maltoheptaose + maltose [Hemker 2001]; a wide range of additional donor and acceptor substrates are determined for the enzyme. Acceptors reveal a structural requirement for glucose-analogous structures conserving only the overall stereochemistry, except for the anomeric C atom, and the hydroxyl groups at positions 2, 3, and 4 of D-glucose. The enzyme shows neither alpha-amylase nor cyclodextrin glucanotransferase activity [Hemker 2001]

References:
[Leemhuis 2004] Leemhuis, H.; Wehmeier, U.F.; Dijkhuizen, L. Single amino acid mutations interchange the reaction specificities of cyclodextrin glycosyltransferase and the acarbose-modifying enzyme acarviosyl transferase (2004), Biochemistry, 43, 13204-13213.
[Hemker 2001] Hemker, M.; Stratmann, A.; Goeke, K.; Schröder, W.; Lenz, J.; Piepersberg, W.; Pape, H. Identification, cloning, expression, and characterization of the extracellular acarbose-modifying glycosyltransferase, AcbD, from Actinoplanes sp. strain SE50 (2001), J. Bacteriol., 183, 4484-4492.